Terpenoid biosynthesis in Salvia fruticosa (Greek sage)

Class: Secondary metabolite biosynthesis

Member: Ferruginol synthase, gene CYP76AH24, UniProt A0A0C5QRZ2, EC 1.14.14.175, 1.14.14.-, 1.14.14.60
  abieta-8,11,13-triene + reduced [NADPH--hemoprotein reductase] + O2 => ferruginol + oxidized [NADPH--hemoprotein reductase] + H2O + H(+) [RHEA:48080] PMID:26020634, PMID:27703160
  ferruginol + reduced [NADPH--hemoprotein reductase] + O2 => 11-hydroxyferruginol + oxidized [NADPH--hemoprotein reductase] + H2O + H(+) [RHEA:55428] PMID:27703160
  miltiradiene + 2 reduced [NADPH--hemoprotein reductase] + 2 O2 => 11-oxomiltiradiene + 2 oxidized [NADPH--hemoprotein reductase] + 3 H2O + 2 H(+) [RHEA:66796]
  Cofactors: heme
  Location: Membrane; Single-pass membrane protein
  Evidence for the pathway: curator inference (PMID:30468448)
Member: Carnosic acid synthase, gene CYP76AK6, UniProt A0A1D8QMD1, EC 1.14.14.61, 1.14.14.-
  11-hydroxyferruginol + 3 reduced [NADPH--hemoprotein reductase] + 3 O2 => carnosate + 3 oxidized [NADPH--hemoprotein reductase] + 4 H2O + 4 H(+) [RHEA:55432]
  miltiradiene + 2 reduced [NADPH--hemoprotein reductase] + 2 O2 => miltiradien-20-al + 2 oxidized [NADPH--hemoprotein reductase] + 3 H2O + 2 H(+) [RHEA:66800] PMID:27703160
  ferruginol + 3 reduced [NADPH--hemoprotein reductase] + 3 O2 => pisiferate + 3 oxidized [NADPH--hemoprotein reductase] + 4 H2O + 4 H(+) [RHEA:66804]
  Cofactors: heme
  Location: Membrane; Single-pass membrane protein
  Function: Monooxygenase involved in the biosynthesis of carnosate, a potent antioxidant labdane-related diterpene natural product (By similarity). Catalyzes the oxidation of 11-hydroxyferruginol to produce carnosate (By similarity). Mediates the conversion of miltiradien into miltiradien-20-al (PubMed:27703160). Also involved in the production of pisiferic acid and derivative products from ferruginol (By similarity).
  Evidence for the pathway: curator inference (PMID:30468448)
Member: Cineole synthase 1, chloroplastic, gene CinS1, UniProt A6XH05, EC 4.2.3.108, 4.2.3.-, 4.2.3.111, 4.2.3.15
  (2E)-geranyl diphosphate + H2O => 1,8-cineole + diphosphate [RHEA:32543] PMID:17557809
  (2E)-geranyl diphosphate => alpha-pinene + diphosphate [RHEA:25662] PMID:17557809
  (2E)-geranyl diphosphate => beta-pinene + diphosphate [RHEA:25666] PMID:17557809
  (2E)-geranyl diphosphate + H2O => (S)-alpha-terpineol + diphosphate [RHEA:32551] PMID:17557809
  (2E)-geranyl diphosphate => beta-myrcene + diphosphate [RHEA:16965] PMID:17557809
  (2E)-geranyl diphosphate => sabinene + diphosphate [RHEA:68636] PMID:17557809
  Cofactors: Mg(2+), Mn(2+)
  Location: Plastid, chloroplast
  Function: Monoterpene synthase (TPS) involved in the biosynthesis of monoterpene natural products, components of the chemical defense arsenal (PubMed:17557809). Catalyzes the conversion of (2E)-geranyl diphosphate (GPP) into 1,8-cineole, and, as minor products, alpha-terpineol, beta-pinene, alpha-pinene, sabinene and myrcene (PubMed:17557809).
  Evidence for the pathway: experimental (PMID:17557809)
